FXIIa activates plasma kallikrein-kinin system (part 1 of 2)

Organism: Homo sapiens
Source: Reactome R-HSA-9970672; GO: plasma kallikrein-kinin cascade (GO:0002353)

Part of: Innate Immune System
Sub-pathways:
- Regulation of FXIIa and plasma kallikrein activity

The plasma kallikrein-kinin system (KKS) is a proteolytic cascade that regulates vascular homeostasis and inflammatory signaling through the generation of vasoactive kinin peptides such as bradykinin (BK) (Motta G et al., 1998; Zhao Y et al., 2001; Schmaier AH, 2016; Palarasah Y et al., 2022; Motta G et al., 2023). Activation of the plasma KKS leads to the proteolytic conversion of plasma prekallikrein (PK zymogen, encoded by KLKB1) into active plasma kallikrein (PKa)), a serine protease that cleaves various substrates, including high-molecular-weight kininogen (HK, encoded by KNG1 and depicted here as KNG1(19 644)). PKa-mediated cleavage of HK releases BK (depicted here as KNG1(381-389)), the primary effector peptide of the plasma KKS pathway (Pinheiro AS et al., 2022). BK binds constitutively expressed B2 receptors (B2R, encoded by the BDKRB2 gene) to induce vasodilation, increased vascular permeability, smooth muscle contraction, and pain signaling. C-terminal Arg residue removal generates des-Arg⁹-bradykinin, which activates the inducible B1 receptor (B1R, encoded by the BDKRB1 gene) upregulated during inflammation (Prat A et al., 2000; Lau J et al., 2020; Othman R et al., 2021). Receptor expression is dynamically regulated by inflammatory stimuli and components of contact act activation system (CAS) and KKS. The bradykinin receptors form homodimers and heterodimers with themselves and with multiple G-protein coupled receptors of renin-angiotensin system, including angiotensin I receptor (AT1R), AT2R, and MasR, creating integrated signaling networks (Cerrato BD et al., 2016; Bekassy Z et al., 2022). Furthermore, 40% of BK is metabolized by binding to the B2R receptor by receptor-mediated uptake. This pathway is in part caveolin-mediated. Additionally, bradykinin signaling is tightly controlled by multiple bradykininases, that degrade the peptide at its amino-, carboxy-terminal ends and in between (Pinheiro AS et al., 2022). The angiotensin-converting enzyme (ACE, kininase II) is the major plasma bradykininase. Some bradykininases (e.g., carboxypeptidase M) form functional heterodimers with the bradykinin B1 receptor, serving as allosteric modulators (Zhang X et al., 2013; Guimarães PB et al., 2019).
When activation of plasma kallikrein occurs as a step in the contact activation system (CAS), it is catalyzed by activated factor XIIa (FXIIa), itself generated by the proteolytic cleavage of the FXII zymogen (Hageman factor, encoded by F12) (Samuel M et al., 1992; Shamanaev A, Ivanov I et al., 2022) upon binding to negatively charged surfaces, e.g., biological products, such as DNA, RNA, phospholipids, collagen, extracellular vesicles or artificial entities like kaolin, lipid nanoparticles, silica, celite, etc.(reviewed by Jaffer IH et al., 2015; Schmaier AH 2016; Rangaswamy C et al., 2021). Surface binding induces a conformational change that exposes the catalytic domain, allowing autoactivation or plasma kallikrein-mediated cleavage of FXII to FXIIa, which consists of a heavy chain (20-372) and a light chain (373-615) held together by disulfide bonds (Samuel M et al. 1992; Shamanaev A, Ivanov I et al. 2022; reviewed by Shamanaev A, Litvak M, Gailani D 2022). The serine protease activity of FXIIa then activates its substrates, including plasma prekallikrein (PK) (Ivanov I et al. 2017; Shamanaev A, Ivanov I et al. 2022). Activated PKa, in turn, reciprocally activates more FXII, establishing a positive, amplifying, feedback loop (de Maat S et al., 2019; reviewed in Long AT et al., 2016; Schmaier AH 2016). While these reciprocal cleavage reactions can occur in solution, they are significantly accelerated when FXII and PK bind to a surface in the presence of Zn²⁺.
High-molecular-weight kininogen (HK, KNG1(19 644)) is a plasma protein that facilitates the interaction and reciprocal activation of prekallikrein and FXII on surfaces (Thompson RE et al., 1979; Renné T et al., 2002). Domain 6 (D6) of HK mediates binding to PK (Thompson RE et al., 1979; Tait JF & Fujikawa K, 1987), while domain 5 binds Zn²⁺ and negatively charged surfaces, such as glycosaminoglycans (GAGs) (DeLa Cadena RA & Colman RW, 1992; Herwald H et al., 2001). In addition to GAGs, HK can bind to cell surface receptors, complement C1q binding protein (C1QBP, also known as globular C1q receptor or gC1qR), urokinase plasminogen activator receptor (uPAR, encoded by the PLAUR gene), and cytokeratin 1 (CK1, encoded by the KRT1 gene) (Hasan A et al, 1998, Colman RW et. al, 1997, Joseph K et al. 1996, 2001; Herwald H et al. 1996; Mahdi F et al., 2002; Kaira BG et al., 2020; Stavrou EX et al., 2018). For instance, HK binding to C1QBP facilitates the assembly of HK, PK, and FXII into higher order ternary complexes, where FXII and PK reciprocally activate each other in a Zn²⁺ dependent manner (Joseph K et al., 1996, 1999, 2001, 2004; Kaira BG et al., 2020).
Physiologically, the kallikrein kinin system is primarily activated on endothelial cell surfaces (Lin Y et al., 1997; Motta G et al., 1998; Joseph K et al., 2001; Mahdi F et al., 2003). Although FXII binds endothelial cells, the binding alone is insufficient for activation. FXII can remain bound to cultured endothelial cells for up to 2 hours without being activated; the presence of HK and PK is required to trigger rapid conversion to FXIIa on endothelial surfaces (Merkulova AA et al., 2023). Other cell types may contribute to KKS activation by exposing negatively charged surfaces such as polyphosphate chains in activated platelets (Verhoef JJF et al., 2017), phosphatidylserine on apoptotic T-lymphoblast cells (Yang A et al., 2017) or expressing relevant receptors (reviewed by Schmaier AH, 2016).
Importantly, PK activation on endothelial cells can also occur via S28 serine protease prolylcarboxypeptidase (PRCP) independently of FXIIa (reviewed by Wang J et al., 2014). PRCP was initially characterized as an endopeptidase because it cleaves C-terminal Pro-X bonds, as in bradykinin, generating des-Arg⁹-bradykinin. It also metabolizes the C-terminal Pro-Val bond of α-melanocyte–stimulating hormone (α-MSH1–13) (Wallingford N et al., 2009). Using classical biochemical approaches, a serine protease that activated PK when bound to HK on cultured endothelial cells was isolated and identified as PRCP (Shariat-Madar Z et al., 2002). Recombinant PRCP exhibits identical properties to the native enzyme isolated from plasma (Shariat-Madar Z et al., 2004). Finally, downregulation of PRCP by siRNA and upregulation by PRCP transfection directly regulate PK activation on endothelial cells (Shariat-Madar Z et al., 2005; Merkulova AA et al., 2023).
Beyond its role as an endopeptidase and PK activator, PRCP has defined physiological activities. PRCP gene-trap mice (Prcp gt/gt) are hypertensive and prothrombotic in injured arteries (Adams GN et al., 2011). PRCP exhibits growth factor properties, stimulating endothelial cell growth and proliferation (Adams GN et al., 2013). Following ischemia-reperfusion injury, Prcp gt/gt mice are protected from neointimal cell growth and proliferation, whereas PRCP promotes vascular repair and neoangiogenesis after vessel wall injury.
Activated FXIIa and PKa coordinate multiple pathways. Plasma kallikrein mediated cleavage of complement component C3 (Irmscher S et al., 2018) and FXIIa mediated cleavage of C1 trigger the complement activation (Ghebrehiwet B et al., 1981). FXIIa also promotes fibrin clot formation by activating FXI on the cell surface (Cheng Q et al., 2010), while plasma kallikrein directly binds and activates FIX (Visser M et al., 2020; Kearney KJ et al., 2021). In addition, FXIIa and PKa contribute to fibrinolysis by converting plasminogen to plasmin and to the renin-angiotensin system by converting the inactive precursor prorenin into active renin (Colman RW 1969; Goldsmith GH Jr et al., 1978; Kluft C et al., 1979; reviewed by Renne T et al., 2012; Maas C & Renne T., 2018; Schmaier AH 2016; Long AT et al., 2016; Shamanaev A, Litvak M et al., 2023; Motta G et al., 2023).
This Reactome module covers the key activation events of the plasma KKS pathway, including:
Activation of FXII by autocatalysis or by plasma kallikrein.
Activation of plasma kallikrein by FXIIa.
Activation of plasma kallikrein by PRCP.
Bradykinin (BK) release from high-molecular-weight kininogen (HK).
Regulatory events governing the functions of FXIIa and kallikrein.
References, PMID: 14691569, 483248, 34759348, 31766871, 14996700, 19620781, 29237166, 3650269, 33397811, 11247797, 32824565, 27550920, 35252738, 9427705, 24108126, 31218444, 8662673, 22993391, 26149053, 9520414, 33307564, 8710908, 11830581, 23744584, 32559765, 12944405, 37399947, 36863563, 3081506, 30394658, 11986212, 16113074, 11733491, 291905, 1304876, 34440682, 11168375, 35086137, 29376892, 9226169, 35669477, 28069606, 11204562, 37711466, 9294114, 21297000, 10596854, 26565070, 35916558, 4239105, 25324000, 7252410, 26707513, 11079780, 1527088, 659637, 29483100, 28049643, 28993777, 14691562, 20634381, 8029800

Steps in order, 12 in all:

Step 1. prekallikrein + kininogen -> prekallikrein:kininogen
Plasma prekallikrein (PK, encoded by the KLBK1 gene and depicted here as KLKB1(20-638)), the zymogen of the protease kallikrein, primarily circulates as a complex with high molecular weight kininogen (HK, encoded by KNG1 and depicted here as KNG1(19-644)) (Mandle RJ et al., 1976; Scott CF et al., 1979). The N-terminal heavy chain of prekallikrein, which contains four apple domains (A1–A4), mediates binding to domain 6 (D6) of HK (KNG1(19-644)) (Thompson RE et al., 1979; Chung DW et al., 1986; Tait JF & Fujikawa K, 1987; Li C et al., 2023; Mohammed BM et al., 2024). HK links PK to negatively charged surfaces such as polyphosphates or to cell surface receptors, facilitating conversion of PK to plasma kallikrein (PKa) by factor XIIa or prolylcarboxypeptidase (Lin Y et al., 1997; Motta G et al., 1998; Mahdi F et al., 2003; Merkulova A et al., 2023). HK protects plasma kallikrein from inhibition by C1 inhibitor (C1INH, encoded by SERPING1). C1INH accounts for 42% of inhibition of plasma kallikrein, whereas α2-macroglobulin accounts for 48% inhibition of plasma kallikrein, making these two major inhibitors of plasma kallikrein (Schapira M et al 1981). The ambient concentrations of C1INH and prolylcarboxypeptidase regulate the amount of plasma kallikrein generated on endothelial cell membranes (Merkulova A et al., 2023). C1INH is also the major plasma protease inhibitor or FXIIa (de Agostini et al. 1984).
Inputs: KNG1(19-644) + KLKB1(20-638)
Outputs: prekallikrein:kininogen
Takes place in: extracellular region
Where:
  prekallikrein:kininogen = complex of KNG1(19-644), KLKB1(20-638)
References, PMID: 3521732, 9226169, 114390, 12944405, 37068593, 6910423, 3650269, 37399947, 9427705, 1069308, 37813198, 6725552, 291905
Followed by: step 2

Step 2. prekallikrein:kininogen binds cell surface receptors
The prekallikrein (PK):kininogen (HK) complex, KLKB1(20–638):KNG1(19–644), binds to cell surface receptors in a Zn²⁺-dependent manner (Motta G et al., 1998). Prekallikrein (PK, depicted here as KLKB1(20–638)) can also bind directly to endothelial cell membranes in the absence of kininogen (HK, depicted here as KNG1(19–644)) (Motta G. et al., 1998). Through HK, the PK:HK complex binds cell surface receptors including complement C1q-binding protein (C1QBP, also known as globular C1q receptor or gC1qR), cytokeratin 1 (CK1, encoded by KRT1), and the urokinase plasminogen activator receptor (uPAR, encoded by PLAUR). Both gC1qR (C1QBP) and uPAR (PLAUR) interact with CK1 (KRT1), forming heterodimers C1QBP:CK1 and uPAR:CK1, respectively (Pixley RA et al, 2011). Additionally, C1QBP may function as a homotrimer (Ghebrehiwet B et al., 1994; Joseph K et al., 1999, 2001, 2004; Mahdi F et al., 2002, 2003; Kaira BG et al., 2020; reviewed by Pathak M et al., 2018). C1QBP (gC1qR) also forms a trimolecular complex with HK and FXII, binding at different regions on the protein (Kaira BG et al., 2020).
Surface binding of the prekallikrein:kininogen complex is also mediated through the association of kininogen (KNG1(19–644)) with negatively charged surfaces, such as glycosaminoglycans (GAGs) (DeLa Cadena RA & Colman RW, 1992; Herwald H et al., 2001) or cell surface proteins (Mahdi F et al., 2002; Pixley RA et al., 2011; Kaira BG et al., 2020). Zn²⁺-dependent binding of kininogen to surfaces positions prekallikrein (KLKB1(20–638)) in proximity to these surfaces, facilitating its activation (Ghebrehiwet B et al., 1994; Joseph K et al., 1999, 2004; Mahdi F et al., 2002, 2003). Specifically, domain 6 of kininogen binds prekallikrein (Thompson RE et al., 1979; Tait JF & Fujikawa K, 1987), while domain 5 binds Zn²⁺ and surfaces (DeLa Cadena & Colman, 1992; Herwald et al., 2001; Pixley et al., 2011).
In the context of the contact activation system, the binding of kininogen to either the C1QBP (gC1qR) homotrimer, C1QBP:CK1, or uPAR:CK1 complexes facilitate the assembly of kininogen, prekallikrein, and FXII into higher-order ternary complexes. Within these complexes, FXII and prekallikrein reciprocally activate each other in a Zn²⁺-dependent manner (Joseph K et al., 1996, 1999, 2004; Mahdi F et al., 2002, 2003; Kaira BG et al., 2020). Among these receptors, C1QBP (gC1qR) exhibits the highest affinity for kininogen (Joseph K et al., 2004; Pixley RA et al., 2011).
Prekallikrein activation predominantly occurs on endothelial cell surfaces (Lin Y et al., 1997; Motta G et al., 1998; Joseph K et al., 2001; Mahdi F et al., 2003). However, other cell types, such as activated platelets, can also expose negatively charged surfaces or express cell surface receptors that contribute to kallikrein-kinin system (KKS) activation (reviewed by Schmaier AH, 2016). Neutrophils may also serve as sites for assembly and activation of FXII and the proteins of the plasma kallikrein/kinin system (Gustafson EJ et al., 1989, Stavrou EX et al., 2018).
Inputs: C1QBP, C1QBP:KRT1, PLAUR:KRT1 [plasma membrane] + prekallikrein:kininogen [extracellular region]
Outputs: KLKB1:KNG1:(C1QBP, C1QBP:KRT1, PLAUR:KRT1) [plasma membrane]
Activators (+): Zn2+ [extracellular region]
Where:
  C1QBP, C1QBP:KRT1, PLAUR:KRT1 = any of p32 homotrimer, C1QBP:KRT1, uPAR:CK1
  p32 homotrimer = complex of 3 C1QBP
  C1QBP:KRT1 = complex of p32 homotrimer, KRT1
  uPAR:CK1 = complex of GPI-PLAUR, KRT1
  GPI-PLAUR: with glycine amide at 305
  KLKB1:KNG1:(C1QBP, C1QBP:KRT1, PLAUR:KRT1) = complex of C1QBP, C1QBP:KRT1, PLAUR:KRT1, prekallikrein:kininogen
References, PMID: 1304876, 29619369, 14691569, 11168375, 29376892, 32559765, 9226169, 500690, 11204562, 12944405, 3650269, 10596854, 9427705, 8195709, 11986212, 26565070, 21544310, 2738152, 291905, 8710908
Followed by: step 10, step 7

Step 3. factor XII binds cell surface receptor
Coagulation factor XII (FXII, Hageman factor, encoded by the F12 gene) binds to cell surface receptors in a Zn²⁺-dependent manner (Mahdi F et al., 2002). The cell surface receptors involved in this process include complement C1q-binding protein (C1QBP, also known as globular C1q receptor or gC1qR), cytokeratin 1 (CK1, encoded by the KRT1 gene), and the urokinase plasminogen activator receptor (uPAR, encoded by the PLAUR gene). Both gC1qR (C1QBP) and uPAR (PLAUR) interact with CK1 (KRT1), forming heterodimers gC1qR:CK1 and uPAR:CK1, respectively (Pixley RA et al. 2011). Additionally, gC1qR (C1QBP) may function as a homotrimer (Ghebrehiwet B et al., 1994; Joseph K et al., 1999, 2001, 2004; Mahdi F et al., 2002, 2003; Kaira BG et al., 2020; reviewed by Pathak M et al., 2018).
Surface binding induces a conformational change in FXII, enabling proteolytic autoactivation and the formation of enzymatically active FXIIa (Samuel M et al., 1992; Shamanaev A, Ivanov I et al., 2022; reviewed by Shamanaev A, Litvak M, Gailani D, 2022). In the context of kallikrein-kinin system, the binding of FXII to cell surface receptors facilitates the assembly of high-molecular-weight kininogen (HK, encoded by the KNG1 gene), prekallikrein (PK, encoded by the KLKB1 gene), and FXII into higher-order ternary complexes, where FXIIa and plasma kallikrein (PKa) mutually activate each other in a Zn²⁺-dependent manner creating a positive feedback loop on the cell surface (Joseph K et al., 1999, 2001, 2004; Mahdi F et al., 2002, 2003; Kaira BG et al., 2020; reviewed by Pathak M et al., 2018). Although gC1qR and CK1 receptors are expressed on various cell types, including activated platelets (Peerschke EIB et al., 2003; Khan MM et al., 2006; reviewed by Schmaier AH, 2016), the FXII-induced activation of kallikrein-kinin system is believed to occur predominantly on endothelial cell surfaces, but the precise data showing this is lacking (Lin Y et al., 1997; Motta G et al., 1998; Joseph K et al., 2001; Mahdi F et al., 2002, 2003; Pixley RA et al., 2011; Kaira BG et al., 2020). Additionally, studies showed that FXII binding to cultured endothelial cells does not result in FXII activation for up to 2 hours. However, in the presence of HK and PK, FXII becomes secondarily activated (Merkulova AA et al. 2023).
Inputs: KLKB1:KNG1:(C1QBP, C1QBP:KRT1, PLAUR:KRT1) [plasma membrane] + factor XII (F12) [extracellular region]
Outputs: KLKB1:KNG1:(C1QBP,C1QBP:KRT1, PLAUR:KRT1):FXII [plasma membrane]
Where:
  KLKB1:KNG1:(C1QBP,C1QBP:KRT1, PLAUR:KRT1):FXII = complex of KLKB1:KNG1:(C1QBP, C1QBP:KRT1, PLAUR:KRT1), factor XII (F12)
References, PMID: 29619369, 14691569, 1527088, 35086137, 16902163, 32559765, 9226169, 11204562, 12944405, 12574814, 37399947, 10596854, 9427705, 8195709, 11986212, 35916558, 21544310
Followed by: step 5, step 4

Step 4. KLKB1:KNG1:(C1QBP,C1QBP:KRT1, PLAUR:KRT1):FXII -> FXIIa + KLKB1:KNG1:(C1QBP, C1QBP:KRT1, PLAUR:KRT1)
Binding of coagulation factor XII (FXII) to cell surface receptors facilitates the assembly of high-molecular-weight kininogen (HK), prekallikrein (PK), and FXII into a higher-order ternary complex - prekallikrein:kininogen:cell surface receptor:FXII (Joseph K et al., 1999, 2001, 2004; Mahdi F et al., 2002, 2003; Kaira BG et al., 2020; reviewed by Pathak M et al., 2018). Autocatalysis of FXII within this complex results in a cleavage of a single peptide bond at R372, converting FXII to its activated form, FXIIa (Samuel M et al., 1992; Ivanov I et al., 2017; Shamanaev A et al., 2022; reviewed by Shamanaev A, Litvak M et al., 2023).
The cell surface receptors involved in this process include complement C1q-binding protein (C1QBP, known as globular C1q receptor or gC1qR), cytokeratin 1 (CK1, encoded by the KRT1 gene), and urokinase plasminogen activator receptor (uPAR, encoded by the PLAUR gene). Both gC1qR (C1QBP) and uPAR (PLAUR) interact with CK1 (KRT1) forming heterodimers gC1qR:CK1 and uPAR:CK1, respectively (Pixley RA et al, 2011). Additionally, gC1qR (C1QBP) may function as a homotrimer (Joseph K et al., 1999, 2001, 2004; Mahdi F et al., 2002, 2003; Kaira BG et al., 2020; reviewed by Pathak M et al., 2018) and a heterotrimer with HK and FXII (Kaira BG et al., 2020). CK1 and gC1qR are expressed on surfaces of various cell types, including endothelial cells and platelets, and are involved in regulating inflammation, clot formation, and cellular adhesion processes (Mahdi F et al., 2002; Peerschke EIB et al., 2003; Pixley RA et al., 2011; Kaira BG et al., 2020). Importantly, uPAR expressed on the surfaces of endothelial cells and neutrophils, as well as in renal tissue, mediates non-canonical signaling functions of zymogen FXII through β1-integrins. These interactions promote endothelial cell growth, proliferation, and neoangiogenesis; regulate neutrophil adhesion, migration, chemotaxis, and NETosis; and, in the kidney, limit diabetes-associated renal fibrosis through induction of cellular senescence (LaRusch GA et al., 2010; Stavrou EX et al., 2018, Elwakiel A et al., 2024, Kalina D et al., 2025).
Upon binding to the cell surface, FXII undergoes a conformational change that exposes its catalytic domain, which remains hidden in the zymogen state due to interactions between the fibronectin type 2 and kringle domains of FXII (reviewed by Shamanaev A, Litvak M et al., 2023). Surface-bound FXII exhibits catalytic activity towards itself and prekallikrein, converting it to kallikrein. Once activated, FXIIa and kallikrein (PKa) reciprocally activate their respective zymogens in a Zn²⁺-dependent manner, creating a positive feedback loop.
Inputs: KLKB1:KNG1:(C1QBP,C1QBP:KRT1, PLAUR:KRT1):FXII [plasma membrane]
Outputs: KLKB1:KNG1:(C1QBP, C1QBP:KRT1, PLAUR:KRT1) [plasma membrane] + FXIIa [extracellular region]
Catalyst: KLKB1:KNG1:(C1QBP,C1QBP:KRT1, PLAUR:KRT1):FXII [plasma membrane], serine-type endopeptidase activity (active unit: factor XII (F12)) (EC 3.4.21.-)
Where:
  FXIIa = complex of F12(373-615), F12
References, PMID: 29619369, 20228268, 3886654, 874082, 14691569, 1527088, 35086137, 29376892, 7391081, 32559765, 11204562, 28069606, 39261453, 12944405, 12574814, 6604055, 10596854, 14691562, 1066663, 11986212, 25039405, 37276883, 21544310, 41318746
Followed by: step 10
Leads on, in another pathway, to: factor XI:platelet glycoprotein (GP) Ib:IX:V complex -> factor XIa:platelet glycoprotein (GP) Ib:IX:V complex (XIIa catalyst) (in FXIIa, PKa activate coagulation factors); factor XI:kininogen:GPIb:IX:V complex -> factor XIa:kininogen:GPIb:IX:V complex (XIIa catalyst) (in FXIIa, PKa activate coagulation factors)

Step 5. FXII:KLKB1:KNG1:(C1QBP,C1QBP:KRT1, PLAUR:KRT1) -> FXII:kallikrein:KNG1:(C1QBP, C1QBP:KRT1, PLAUR:KRT1)
Factor XII (FXII) converts plasma prekallikrein (KLKB1(20–638)) to its active form, plasma kallikrein, a heterodimer consisting of a light chain (KLKB1(391–638)) and a heavy chain (KLKB1(20–390)). This conversion occurs within the prekallikrein:kininogen:FXII complexes bound to cell surface receptor complexes, including the gC1qR (C1QBP) homotrimer, gC1qR:CK1 (C1QBP:KRT1), or uPAR:CK1 (PLAUR:KRT1) (Joseph K et al., 2001; Mahdi F et al., 2002, 2003; Pixley RA et al., 2011; Kaira BG et al., 2020). Although these receptors are expressed on surfaces of various cell types, including activated platelets (Peerschke EIB et al., 2003; Khan MM et al., 2006; reviewed by Schmaier AH, 2016), activation of prekallikrein has been demonstrated only on endothelial cell surfaces (Lin Y et al., 1997; Motta G et al., 1998; Joseph K et al., 2001; Mahdi F et al., 2002, 2003; Pixley RA et al., 2011).
Activation of plasma prekallikrein (PK) to plasma kallikrein can be mediated by two mechanisms: (1) in the absence of FXII, endothelial cell–associated prolylcarboxypeptidase (PRCP) activates prekallikrein bound to kininogen (HK) in a Zn²⁺-dependent manner (Motta G et al., 1998, Shariat-Madar Z et al., 2002, Merkulova AA et al., 2023), and (2) by surface-bound single-chain FXII, which exhibits catalytic activity toward both itself and prekallikrein, even without being fully converted to its active form, FXIIa, as shown in this Reactome event (Engel R et al., 2014; Ivanov I et al., 2017, Merkulova AA, 2023). A natural variant of FXII, FXII-R372P, which is resistant to cleavage at R372 and is not converted to active FXIIa, retains the ability to convert prekallikrein to kallikrein (Mohammed BM et al., 2018). Additionally, a small-molecule FXIIa inhibitor effectively blocks the FXII-induced, kallikrein-catalyzed cleavage of high-molecular-weight kininogen (HK) in FXII-deficient mouse plasma supplemented with cleavage-resistant single-chain FXII variants and stimulated by a polyanionic surface, further confirming the catalytic function of single-chain FXII (Clermont AC et al., 2023).
In plasma, FXII circulates in its zymogen or "closed" conformation, which resists activation due to interactions between its fibronectin type 2, kringle, and catalytic domains. Upon surface binding, FXII undergoes a conformational change from the "closed" to an "open" form, facilitating its catalytic function (de Maat S et al., 2019; Clark CC et al., 2020; Shamanaev A et al., 2022, 2023, 2025). Mutations affecting the structure of FXII can result in abnormal FXII-driven contact activation, as observed in carriers of the FXII W287R variant (Hofman ZLM et al., 2020; Scheffel J et al., 2020). Although the enzymatic activity of FXII is significantly lower than that of FXIIa, it still has the capacity to efficiently cleave prekallikrein (Ivanov I et al., 2017).
Once activated, kallikrein amplifies the system by cleaving single-chain FXII into its two-chain active form, FXIIa, creating a positive feedback loop. The resulting pools of FXIIa and kallikrein induce bradykinin-mediated inflammatory responses and contribute to the coagulation cascade.
Inputs: KLKB1:KNG1:(C1QBP,C1QBP:KRT1, PLAUR:KRT1):FXII
Outputs: kallikrein:KNG1:(C1QBP,C1QBP:KRT1, PLAUR:KRT1):FXII
Takes place in: plasma membrane
Catalyst: KLKB1:KNG1:(C1QBP,C1QBP:KRT1, PLAUR:KRT1):FXII, serine-type endopeptidase activity (active unit: factor XII (F12)) (EC 3.4.21.-)
Where:
  kallikrein:KNG1:(C1QBP,C1QBP:KRT1, PLAUR:KRT1):FXII = complex of kallikrein:KNG1:C1QBP, C1QBP:KRT1, PLAUR:KRT1, factor XII (F12)
  kallikrein:KNG1:C1QBP, C1QBP:KRT1, PLAUR:KRT1 = complex of kallikrein, KNG1(19-644), C1QBP, C1QBP:KRT1, PLAUR:KRT1
  kallikrein = complex of KLKB1(391-638), KLKB1(20-390)
References, PMID: 11830581, 39883942, 35086137, 16902163, 32559765, 9226169, 28069606, 11204562, 31940673, 12574814, 31924766, 11290596, 37399947, 9427705, 38178859, 30394658, 11986212, 26565070, 25039405, 37276883, 21544310, 31771982, 29354798
Followed by: step 6

Step 6. kallikrein:KNG1:(C1QBP,C1QBP:KRT1, PLAUR:KRT1):FXII -> FXIIa + kallikrein:KNG1:(C1QBP, C1QBP:KRT1, PLAUR:KRT1)
Binding of factor XII (FXII) to cell surface receptors facilitates the assembly of high molecular weight kininogen (HK), prekallikrein (PK), and FXII into higher order ternary complexes, in which FXIIa and plasma kallikrein (PKa) mutually activate each other in a Zn²⁺-dependent manner, creating a positive feedback loop on the cell surface (Joseph K et al., 1999, 2001, 2004; Mahdi F et al., 2002, 2003; Kaira BG et al., 2020; reviewed by Pathak M et al., 2018). This Reactome event describes plasma kallikrein-catalyzed cleavage of FXII within the cell surface receptor complexes, leading to the release of activated FXIIa. The cell surface receptors involved in this process include complement C1q binding protein, encoded by the C1QBP gene, also known as globular C1q receptor (gC1qR), cytokeratin 1 (CK1, encoded by the KRT1 gene), and the urokinase plasminogen activator receptor (uPAR, encoded by the PLAUR gene). Both gC1qR (C1QBP) and uPAR (PLAUR) interact with CK1, forming heterodimers gC1qR:CK1 and uPAR:CK1 complexes, respectively. Additionally, gC1qR (C1QBP) may function as a homotrimer (Ghebrehiwet B et al., 1994; Joseph K et al., 1999, 2001, 2004; Mahdi F et al., 2002, 2003; Kaira BG et al., 2020; reviewed by Pathak M et al., 2018). Although gC1qR, CK1 and uPAR are expressed on various cell types, including activated platelets (Peerschke EIB et al., 2003; Khan MM et al., 2006; reviewed by Schmaier AH, 2016), FXII induced activation of the plasma kallikrein kinin system is thought to occur predominantly on endothelial cell surfaces (Lin Y et al., 1997; Motta G et al., 1998; Joseph K et al., 2001; Mahdi F et al., 2002, 2003; Pixley RA et al., 2011; Kaira BG et al., 2020).
Inputs: kallikrein:KNG1:(C1QBP,C1QBP:KRT1, PLAUR:KRT1):FXII [plasma membrane]
Outputs: kallikrein:KNG1:C1QBP, C1QBP:KRT1, PLAUR:KRT1 [plasma membrane] + FXIIa [extracellular region]
Catalyst: kallikrein:KNG1:(C1QBP,C1QBP:KRT1, PLAUR:KRT1):FXII [plasma membrane], serine-type endopeptidase activity (active unit: kallikrein) (EC 3.4.21.-)
References, PMID: 29619369, 874082, 14691569, 16902163, 32559765, 9226169, 11204562, 12944405, 12574814, 10596854, 9427705, 14691562, 8195709, 11986212, 26565070, 25039405, 21544310
Followed by: step 12
Leads on, in another pathway, to: factor XI:platelet glycoprotein (GP) Ib:IX:V complex -> factor XIa:platelet glycoprotein (GP) Ib:IX:V complex (XIIa catalyst) (in FXIIa, PKa activate coagulation factors); factor XI:kininogen:GPIb:IX:V complex -> factor XIa:kininogen:GPIb:IX:V complex (XIIa catalyst) (in FXIIa, PKa activate coagulation factors)

Step 7. prekallikrein:kininogen:C1QBP, C1QBP:KRT1, PLAUR:KRT1-> kallikrein:kininogen:C1QBP, C1QBP:KRT1, PLAUR:KRT1 (PRCP catalyst)
Surface-bound prekallikrein (PK), encoded by the KLKB1 gene (depicted here as KLKB1(20–638)), is cleaved to kallikrein, a heterodimer consisting of a light chain (KLKB1(391–638)) and a heavy chain (KLKB1(20–390)). This reaction is catalyzed by the prolylcarboxypeptidase (PRCP) dimer on the cell surface independent of factor XII-driven contact activation (Moreira CR et a., 2002; Shariat-Madar Z et al., 2002, 2004; Wang J et al., 2014; Merkulova AA et al., 2023; reviewed by Schmaier AH et al., 2016).
In plasma, prekallikrein (KLKB1(20–638)) specifically associates with high-molecular-weight kininogen (HK, encoded by the KNG1 gene), which binds to cell surface receptors forming the prekallikrein:kininogen:cell surface receptor complex (Shariat-Madar Z et al., 2002; reviewed by Renné T et al., 2012; Pathak M et al., 2018). In vivo, this reaction is thought to occur primarily on the surfaces of endothelial cells in response to platelet activation (Lin Y et al., 1997; Motta G et al., 1998; Joseph K et al., 2004; Pixley RA et al., 2011). The endothelial cell membrane-bound PRCP proteolytically cleaves prekallikrein on the cell surface (Moreira CR et a., 2002; Shariat-Madar Z et al., 2002; Merkulova AA et al., 2023). Additionally, activated factor XIIa (FXIIa) contributes to kallikrein formation both in vitro and in vivo (Revak SD et al., 1978; Iwaki T & Castellino FJ, 2006; reviewed by Renné T et al., 2012). The serine protease activity of PRCP facilitates kinetically favorable prekallikrein activation (Km = 9 nM) compared to FXIIa-mediated activation (Km = 2.4 μM) on negatively charged surfaces in vitro (Røjkjaer R et al., 1998; Shariat-Madar Z et al., 2002, 2004). Additionally, studies in human umbilical vein endothelial cells (HUVECs) have suggested that heat shock protein 90 (HSP90) may function as a kallikrein activator (Joseph et al., 2002). In these studies, HSP90 was proposed to act as a fluid-phase, rather than membrane-bound, activator of prekallikrein when in complex with high-molecular-weight kininogen (HK) (Joseph K et al., 2002). These findings need independent confirmation.
Activated plasma kallikrein may remain bound to the kininogen:cell surface receptor complex (Motta G et al., 1998; Zhao Y et al., 2001), where it subsequently cleaves kininogen, releasing bradykinin, a vasoactive peptide, that promotes inflammation (Cochrane CG et al., 1973; Zhao Y et al., 2001). Additionally, formed plasma kallikrein amplifies the contact activation system by cleaving FXII into its active form, FXIIa, contributing to FXII-induced inflammatory and thrombotic responses (reviewed by Renné T et al., 2012).
The cell surface receptors involved in this process include complement C1q-binding protein (C1QBP, also known as globular C1q receptor or gC1qR), cytokeratin 1 (CK1, encoded by the KRT1 gene), and the urokinase plasminogen activator receptor (uPAR, encoded by the PLAUR gene). Both gC1qR (C1QBP) and uPAR (PLAUR) interact with CK1 (KRT1), forming heterodimers gC1qR:CK1 and uPAR:CK1, respectively. Additionally, gC1qR may function as a homotrimer (Ghebrehiwet B et al., 1994; Joseph K et al., 1999, 2001, 2004; Mahdi F et al., 2002, 2003; Kaira BG et al., 2020; reviewed by Pathak M et al., 2018) and a heterotrimer with HK and FXII (Kaira BG et al., 2020).
Inputs: KLKB1:KNG1:(C1QBP, C1QBP:KRT1, PLAUR:KRT1)
Outputs: kallikrein:KNG1:C1QBP, C1QBP:KRT1, PLAUR:KRT1
Takes place in: plasma membrane
Catalyst: prolylcarboxypeptidase dimer, serine-type carboxypeptidase activity (EC 3.4.16.5, 3.4.16.6, 3.4.16.2)
Where:
  prolylcarboxypeptidase dimer = complex of 2 PRCP
References, PMID: 11830581, 29619369, 14691569, 11792853, 9226169, 32559765, 14996700, 11204562, 12123826, 12944405, 37399947, 11247797, 10596854, 9427705, 22993391, 8195709, 11986212, 26565070, 632748, 21544310, 16732380, 25324000, 4271629
Followed by: step 11

Step 8. FXII binds plasma polyanionic molecules
This Reactome event shows binding of factor XII (FXII, also known as Hageman factor) to polyanionic molecules circulating in the plasma. Physiological surfaces that trigger FXII activation in the plasma (reviewed by Colman RW & Schmaier AH, 1997; Schmaier AH 2016; Rangaswamy C et al., 2021) include misfolded protein aggregates (Maas C et al., 2008; Hardy LJ et al., 2023), hemin (Becker CG et al. 1985), vascular collagen exposed by injury to walls of blood vessels (van der Meijden PEJ et al., 2009), mast cell-released sulfated polysaccharides (Oschatz C et al., 2011), DNA in neutrophil extracellular traps (NETs) (Oehmcke S et al., 2009; Englert H et al., 2021), platelet-secreted polyphosphate (Müller F et al., 2009; Engel R et al., 2014) and microbial-derived molecular patterns (Zilberman-Rudenko J et al., 2018). Lipid nanoparticles designed for drug delivery can induce thrombosis and engage the activated partial thromboplastin time (APTT)-dependent coagulation pathway, suggesting potential involvement of FXII (Omo-Lamai S et al. 2024). Also, artificial biomedical surfaces used in cardiopulmonary bypass circuits, extracorporeal membrane oxygenators, left ventricular assist devices, and renal dialysis equipment, all induce factor XII autoactivation to a greater or lesser degree (Jaffer IH et al., 2015).
Factor XII is a serine protease encoded by the F12 gene. It is predominantly synthesized in the liver and is secreted as an inactive zymogen, FXII (20-615) (Cool DE et al., 1985; Heinz S & Braspenning J, 2015). Little FXII exists in the kidney; however, renal proximal tubular cells can produce FXII during inflammation (Elwakiel A et al., 2024). Endothelial cells do not constitutively express factor XII antigen (Merkulova AA et al., 2023). Neutrophils can produce and secrete FXII when activated (Stavrou EX et al., 2018). In the blood, FXII circulates in its zymogen or "closed" conformation, which resists activation due to interactions between its fibronectin type 2 (FN2), kringle (KNG), and catalytic domains. Surface binding induces a conformational change to an "open" form, unmasking the catalytic domain and enabling proteolytic auto-activation or plasma kallikrein-mediated cleavage of FXII (Samuel M et al., 1992; de Maat S et al., 2019; Clark CC et al., 2020; Shamanaev A, Ivanov I et al., 2022; Shamanaev A, Ma Y et al., 2025; reviewed by Shamanaev A, Litvak M, Gailani D, 2022). Natural variants affecting FXII structure, such as the FXII W287R variant, may result in abnormal FXII-driven contact activation (Hofman ZLM et al., 2020; Scheffel J et al., 2020).
Artificial surface binding sites have been identified within the non catalytic heavy chain of FXII, particularly in the FN2 domain (Citarella F et al., 2000), first epidermal growth factor like (EGF1) (Shamanaev A, Litvak M, Ivanov I et al., 2023; Shamanaev A, Litvak M, Cheng Q et al., 2023), FN1 and EGF2 domains (Beringer DX & Kroon-Batenburg LMJ 2013), KNG domain (Ravon DM et al.,1995), and the proline rich region (PRR) (Heestermans M et al., 2021). However, the importance of each of these domains’ in FXII surface binding and activation require further clarification (Clark CC et al., 2020; Shamanaev A, Litvak M, Cheng Q et al., 2023).
FXII also binds to cell surface receptors in a Zn²⁺-dependent manner (Mahdi F et al., 2002). Receptors implicated in this process include putative receptor(s) on endothelial cells, such as complement C1q-binding protein (C1QBP, also known as globular C1q receptor or gC1qR), cytokeratin 1 (CK1, encoded by the KRT1 gene), and the urokinase plasminogen activator receptor (uPAR, encoded by the PLAUR gene) (Madhi F et al, 2002; Kaira BG et al. 2020). The cell surface binding sites of FXII have been identified and largely correspond to regions within the FXII heavy chain that mediate binding to artificial, negatively charged surfaces. FXII binds to endothelium in a specific, saturable, and reversible manner. Peptides derived from the FN2 region block FXII binding to endothelial cells (Madhi F et al, 2002). FXII binds gC1qR (C1QBP) at a different region than high-molecular-weight kininogen (HK), allowing formation of a trimolecular complex (Kaira BG et al. 2020). Additional cell surface binding regions (reviewed by Silbak S & Schmaier AH, 2024) include the EGF1 domain (Shamanaev AH et al., 2022) and the proline-rich region (Heestermans M et al., 2021) that are also artificial surface binding sites as well. Of note, two additional peptides on FXII’s kringle region block FXII binding to cells (Elwakiel A et al, 2024). Collectively, these findings suggest that multiple (at least five) regions on FXII participate in cell surface interactions.
Binding of FXII to endothelial cells alone does not result in activation. FXII can remain bound to cultured endothelial cells for up to 2 hours without being activated (Merkulova AA et al. 2023). However, upon exposure to HK and prekallikrein (PK) on endothelial surfaces, FXII is rapidly converted to FXIIa.
Activation of FXII also occurs upon binding of FXII to the cell membrane-associated particles such as polyphosphate chains in activated platelets (Verhoef JJ et al., 2017) and phosphatidylserine in the apoptotic T-lymphoblast cells (Yang A et al., 2017).
Inputs: factor XII (F12) + polyanionic activators of FXII
Outputs: FXII:anionic surface
Takes place in: extracellular region
Where:
  polyanionic activators of FXII = any of Chromatin (decondensed), polyP, unfolded protein, Heparan sulphate
  Chromatin (decondensed) = complex of Nucleosome (citrullinated, deacetylated), dsDNA
  Nucleosome (citrullinated, deacetylated) = complex of 2 Histone H2B, 2 Cit-Histone H3, 2 Histone H2A, 2 HIST1H4A (H4C1) {L-citrulline at 4}
  Histone H2B = any of HIST1H2BK, HIST3H2BB, HIST1H2BA (H2BC1), HIST1H2BC (H2BC4), HIST1H2BD (H2BC5), HIST1H2BL, HIST1H2BN, HIST1H2BM, HIST1H2BB (H2BC3), HIST1H2BH (H2BC9), HIST1H2BO, HIST2H2BE, HIST1H2BJ, H2BFS (H2BC12L)
  Cit-Histone H3 = any of Cit-R3,R9,R18,R27-HIST1H3A (H3C1), Cit-R3,R9,R18,R27-HIST2H3A (H3C15), Cit-R3,R9,R18,R27-H3F3A (H3-3A)
  Cit-R3,R9,R18,R27-HIST1H3A (H3C1): with L-citrulline at 3, L-citrulline at 9, L-citrulline at 18, L-citrulline at 27
  Cit-R3,R9,R18,R27-HIST2H3A (H3C15): with L-citrulline at 3, L-citrulline at 9, L-citrulline at 18, L-citrulline at 27
  Cit-R3,R9,R18,R27-H3F3A (H3-3A): with L-citrulline at 3, L-citrulline at 9, L-citrulline at 18, L-citrulline at 27
  Histone H2A = any of Histone H2A-Bbd (H2AB1), HIST1H2AB (H2AC4), HIST1H2AJ, HIST1H2AD (H2AC7), HIST1H2AC (H2AC6), HIST2H2AA3, HIST2H2AC, H2AFX (H2AX), H2AFZ (H2AZ1)
  dsDNA = deoxyribonucleic acid
  polyP = polyphosphate
  Heparan sulphate = any of Heparan sulfate N-acetyl-alpha-D-glucosaminide, Heparan sulfate alpha-D-glucosaminide
  Heparan sulfate N-acetyl-alpha-D-glucosaminide = heparan sulfate N-acetyl-alpha-D-glucosaminide polyanion
  Heparan sulfate alpha-D-glucosaminide = heparan sulfate alpha-D-glucosaminide polyanion
  FXII:anionic surface = complex of factor XII (F12), polyanionic activators of FXII
References, PMID: 3877053, 30354195, 4031058, 35086137, 7492770, 26272153, 29376892, 39883942, 39261453, 38394670, 26565070, 35916558, 37276883, 25039405, 26149053, 9354649, 18725990, 21349432, 33307564, 34000623, 23385745, 1527088, 32559765, 20375580, 31940673, 28049643, 34552086, 20005807, 31924766, 37399947, 28993777, 36863563, 36990522, 39174229, 30394658, 11986212, 11154114, 19372258, 31771982
Followed by: step 9
Leads on, in another pathway, to: factor XII -> factor XIIa (autocatalysis on polyanionic molecules) (in Aggregated β-amyloid induces FXII autocatalysis)

Step 9. factor XII -> factor XIIa (autocatalysis on polyanionic molecules)
Autocatalytic cleavage of a single peptide bond after Arg372 converts factor XII (FXII) to its activated form, FXIIa (reviewed by Colman RW and Schmaier AH 1997). This cleavage occurs when FXII is associated with anionic substances present in circulation (reviewed by Colman RW and Schmaier AH, 1997, Schmaier AH, 2016; Rangaswamy C et al., 2021), such as polyphosphate (Müller F et al., 2009; Engel R et al., 2014), misfolded proteins (Maas C et al., 2008; Hardy LJ et al., 2023), hemin (Becker CG et al. 1985), vascular collagen (van der Meijden PEJ et al., 2009), and DNA within neutrophil extracellular traps (NETs) (Oehmcke S et al., 2009; Englert H et al., 2021). Surface-bound FXII exhibits catalytic activity toward both itself and prekallikrein, even without being fully converted to its active form, FXIIa (Silverberg M et al., 1980; Engel R et al., 2014; Ivanov I et al., 2017). A natural variant of FXII, FXII R372P, which is resistant to cleavage at R372 and is not converted to active FXIIa, retains the ability to convert prekallikrein to kallikrein (Mohammed BM et al., 2018). Additionally, a small-molecule FXIIa inhibitor effectively blocks the cleavage of high-molecular-weight kininogen (HK) in FXII-deficient mouse plasma supplemented with cleavage resistant FXII variants and stimulated by a polyanionic surface, further confirming the catalytic function of FXII (Clermont AC et al., 2023).
In plasma, factor XII adopts a zymogen "closed" conformation maintained by intramolecular interactions between heavy-chain domains (fibronectin type 2 (FN2) and kringle (KNG)) and the catalytic domain, protecting the activation site Arg372 from cleavage (Clark CC et al., 2020; Shamanaev A, Ivanov I et al., 2022; Shamanaev A, Ma Y et al., 2025; reviewed by Shamanaev A, Litvak M, Gailani D, 2022). It is believed that binding of the FXII heavy chain to artificial negatively charged surfaces induces a conformational change that exposes the active site Arg, enabling proteolytic autoactivation or plasma kallikrein-mediated cleavage of FXII. Zn²⁺ promotes the activation of FXII on surfaces (Samuel M et al., 1992; de Maat S et al., 2019; Clark CC et al., 2020; Shamanaev A, Ivanov I et al., 2022; Shamanaev A, Ma Y et al., 2025; reviewed by Shamanaev A, Litvak M, Gailani D 2022; Shamanaev A, Litvak M, Ivanov I et al., 2023) and is essential for FXII to bind to endothelial cell and neutrophil membranes (Mahdi F et al., 2002; Stavrou EX et al., 2018). Although the actual molecular mechanism of FXII autoactivation remains incompletely defined, studies using sum frequency generation vibrational spectroscopy suggest that negatively charged surfaces facilitate FXII autoactivation on the molecular level by imposing specific orientation and ordering on the adsorbed chemical elements of the protein molecules (Chen X et al., 2007). The FXII autoproteolysis generates a small amount of FXIIa, which consists of a heavy chain (20-372) and a light chain (373-615) held together by disulfide bonds. The serine protease activity of FXIIa then activates pro-inflammatory kallikrein‐kinin system (KKS) by converting plasma prekallikrein (PK, zymogen; gene KLKB1) to plasma kallikrein (PKa) (Ivanov I et al. 2017; Shamanaev A, Ivanov I et al. 2022). Kallikrein (PKa), in turn, reciprocally activates more FXII, establishing a positive, amplifying feedback loop (de Maat S et al., 2019; reviewed in Long AT et al., 2016; Schmaier AH 2016).
In addition to autoactivation, FXII (and PK) can be proteolytically cleaved by bacterial enzymes (Blair KM et al., 2025; reviewed by Frick IM et al., 2007), and by endogenous serine proteases. For example, factor XIa, have been reported to activate FXII (reviewed by Gailani D et al., 2015). Furthermore, the endothelial cell protease prolylcarboxypeptidase (PRCP) activates PK to PKa independently of FXIIa. PRCP-generated PKa can subsequently activate FXII (Shariat-Madar Z et al., 2002; Merkulova AA et al., 2023).
Activated form of FXII contributes to complement activation, coagulation, fibrinolysis, inflammation and vascular leakage via PKa-dependent bradykinin (BK) release, and along with PKa, to conversion of prorenin to renin (reviewed by Renne T et al., 2012; Maas C & Renne T., 2018; Schmaier AH 2016; Long AT et al., 2016; Shamanaev A, Litvak M et al., 2023; Motta G et al., 2023).
Additionally, FXII has non-canonical signaling activity as a growth factor independent of its serine protease function. Structurally, FXII shares homology with hepatocyte growth factor (HGF), tissue-type plasminogen activator (tPA), and single-chain urokinase plasminogen activator (scuPA) (Miyazawa K et al., 1998). FXII signals through the urokinase plasminogen activator receptor (uPAR) via β-integrins, promoting endothelial cell growth, proliferation, and neoangiogenesis (LaRusch GA et al., 2010), and neutrophil adhesion, migration, chemotaxis, and NETosis (Stavrou E et al., 2018). In lung, smooth muscle, and kidney tissues, this pathway has been associated with cell proliferation and fibrosis (Kalina D et al., 2025). FXII expression in tissues is regulated by SMAD proteins and TGF-β signaling (Jablonska E et al., 2009). Further, FXII-driven fibrotic signaling has been linked to cellular senescence pathways (SenMayo) in tissues after injury, e.g., diabetic kidney disease (Elwakiel A et al., 2024).
Inputs: FXII:anionic surface
Outputs: FXIIa + polyanionic activators of FXII
Takes place in: extracellular region
Catalyst: FXII:anionic surface, serine-type endopeptidase activity (active unit: factor XII (F12)) (EC 3.4.21.-)
Activators (+): Zn2+
References, PMID: 4031058, 35086137, 39883942, 17205260, 29376892, 28069606, 39261453, 37711466, 38178859, 22993391, 26565070, 35916558, 25039405, 37276883, 9354649, 17849037, 33307564, 18725990, 20142324, 26707513, 41318746, 34000623, 11830581, 20228268, 1527088, 7391081, 29483100, 20375580, 31940673, 25976012, 9874200, 20005807, 37399947, 36990522, 40357548, 30394658, 11986212, 19372258, 29354798
Followed by: step 10
Leads on, in another pathway, to: factor XI:platelet glycoprotein (GP) Ib:IX:V complex -> factor XIa:platelet glycoprotein (GP) Ib:IX:V complex (XIIa catalyst) (in FXIIa, PKa activate coagulation factors); factor XI:kininogen:GPIb:IX:V complex -> factor XIa:kininogen:GPIb:IX:V complex (XIIa catalyst) (in FXIIa, PKa activate coagulation factors)

Step 10. prekallikrein:kininogen:C1QBP, C1QBP:KRT1, PLAUR:KRT1-> kallikrein:kininogen:C1QBP, C1QBP:KRT1, PLAUR:KRT1 (FXIIa catalyst)
Plasma prekallikrein (KLKB1(20–638)), within the prekallikrein:kininogen:cell surface receptor:FXII complex, is cleaved by activated factor XII (FXIIa) (Revak SD et al. 1978; Shariat-Madar Z et al. 2002; reviewed by Renné T et al., 2012; Pathak M et al., 2018). The cell surface receptors involved in this process include complement C1q-binding protein (known as globular C1q receptor or gC1qR, encoded by the C1QBP gene), cytokeratin 1 (CK1, encoded by the KRT1 gene), and the urokinase plasminogen activator receptor (uPAR, encoded by the PLAUR gene). Both gC1qR (C1QBP) and uPAR (PLAUR) interact with CK1 (KRT1), forming heterodimers gC1qR:CK1 and uPAR:CK1, respectively. Additionally, gC1qR (C1QBP) may function as a homotrimer (Ghebrehiwet B et al., 1994; Joseph K et al., 1999, 2001, 2004; Mahdi F et al., 2002, 2003; Kaira BG et al., 2020; reviewed by Pathak M et al., 2018).
In plasma, prekallikrein (KLKB1(20–638)) specifically associates with high-molecular-weight kininogen (HK, encoded by the KNG1 gene), which binds to cell surface receptor complexes, namely, gC1qR homotrimer, gC1qR:CK1, or uPAR:CK1. Although these receptors are expressed on various cell types, including activated platelets (Peerschke EIB et al., 2003; Khan MM et al., 2006; reviewed by Schmaier AH, 2016), activation of prekallikrein is thought to occur predominantly on endothelial cell surfaces (Lin Y et al., 1997; Motta G et al., 1998; Joseph K et al., 2001; Mahdi F et al., 2002, 2003; Pixley RA et al., 2011).
On the cell surface, prekallikrein (KLKB1(20–638)) is converted to kallikrein, a heterodimer consisting of a light chain (KLKB1(391–638)) and a heavy chain (KLKB1(20–390)). Kallikrein may remain bound to the kininogen:cell surface receptor:FXII complex (Motta G et al., 1998; Zhao Y et al., 2001), where it subsequently cleaves kininogen, releasing bradykinin (Cochrane CG et al., 1973; Zhao Y et al., 2001). Bradykinin primarily binds to the kinin B2 receptor (B2R) to trigger inflammation. Furthermore, kallikrein amplifies the system by cleaving FXII into its active form, FXIIa, creating a positive feedback loop (reviewed by Renné T et al., 2012).
Additionally, plasma prekallikrein is cleaved to its active form by prolylcarboxypeptidase, independent of FXIIa (Motta G et al., 1998; Shariat-Madar Z et al., 2002; Merkulova AA et al., 2023).
Inputs: KLKB1:KNG1:(C1QBP, C1QBP:KRT1, PLAUR:KRT1)
Outputs: kallikrein:KNG1:C1QBP, C1QBP:KRT1, PLAUR:KRT1
Takes place in: plasma membrane
Catalyst: FXIIa [extracellular region], serine-type endopeptidase activity (EC 3.4.21.-)
References, PMID: 11830581, 29619369, 14691569, 16902163, 32559765, 9226169, 11204562, 12944405, 12574814, 11247797, 37399947, 10596854, 9427705, 22993391, 8195709, 11986212, 26565070, 632748, 21544310, 4271629
Followed by: step 12, step 11